Regulator: atomoxetine
Type: chemical
Organism: Homo sapiens
Identifier: CHEBI:127342

Targets:
atomoxetine (chemical) down-regulates the activity of SLC6A2 by chemical inhibition. PMID 9871604
atomoxetine (chemical) down-regulates the activity of SLC6A3 by chemical inhibition. PMID 9871604
atomoxetine (chemical) down-regulates the activity of SLC6A4 by chemical inhibition. PMID 9871604